Organism: Saccharomyces cerevisiae S288C
Source: YHTP2008, clusters from affinity purification and mass spectrometry

Subunits:
- GAA1
- GPI16
- GPI17
- GPI8

Related known complex: GPI-anchor transamidase complex

Complex: High-throughput cluster 134